DUSP14 (Homo sapiens): relations recorded in Comparative Toxicogenomics Database
This database curates links between chemicals and genes. Its gene-to-gene pairs are inferred by rule, often only because both genes are linked to the same chemical, so the cited papers may not show a direct effect.

DUSP14 has its expression controlled by BMP6; NOG [PMID 27188386]; TP53 [PMID 15016801].
DUSP14 is affected by (S)-colchicine [PMID 24211769]; 3-methylcholanthrene [PMID 20348232]; 5-fluorouracil; Arsenic [PMID 25304211]; Delta(9)-tetrahydrocannabinol [PMID 29691375]; Lactic Acid [PMID 30851411]; N(alpha)-methyl-L-tryptophan [PMID 31054353]; N-methyl-4-phenylpyridinium [PMID 24810058]; acrylamide [PMID 28959563, 32763439]; adenine [PMID 24211769]; aflatoxin B1 [PMID 20106945, 21641981, 22100608, 27153756, 30157460]; all-trans-retinoic acid [PMID 33167477]; antimycin A [PMID 33512557]; aristolochic acid A [PMID 33212167]; benzo[a]pyrene [PMID 20106945, 21632981, 22316170, 27901495, 32234424, 34015484]; bis(2-chloroethyl) sulfide [PMID 25102026]; bisphenol A [PMID 25181051, 29275510]; carbamazepine [PMID 25979313]; cisplatin [PMID 19561079, 21151649, 21532991, 24211769, 27392435]; cyclosporin A [PMID 25562108]; cylindrospermopsin [PMID 24921660]; deguelin [PMID 33512557]; dorsomorphin [PMID 27188386]; doxorubicin [PMID 29803840]; ethyl methanesulfonate [PMID 23649840].
DUSP14 is affected by formaldehyde [PMID 23649840]; hydrogen peroxide [PMID 18687144]; leflunomide [PMID 28988120]; mercury dibromide [PMID 26272509, 27188386]; methotrexate [PMID 19100307]; methyl methanesulfonate [PMID 23649840]; p-chloromercuribenzoic acid [PMID 26272509, 27188386]; paracetamol [PMID 26690555]; phenylmercury acetate [PMID 26272509, 27188386]; sertraline [PMID 24865413]; sodium arsenite [PMID 23566955]; sunitinib [PMID 31533062]; testosterone [PMID 33359661]; thifluzamide [PMID 33512557]; urethane [PMID 28818685]; vorinostat [PMID 22083351].
DUSP14 is in a complex with AHR.